Glycine biosynthesis in Brucella abortus biovar 1 (strain 9-941)

Class: Amino-acid biosynthesis

Sub-pathway: glycine from L-serine
Step 1 of 1: Serine hydroxymethyltransferase, gene glyA (BruAb1_0781), UniProt Q57DY5, EC 2.1.2.1
  (6R)-5,10-methylene-5,6,7,8-tetrahydrofolate + glycine + H2O = (6S)-5,6,7,8-tetrahydrofolate + L-serine [RHEA:15481]
  Cofactors: pyridoxal 5'-phosphate
  Location: Cytoplasm
  Function: Catalyzes the reversible interconversion of serine and glycine with tetrahydrofolate (THF) serving as the one-carbon carrier. This reaction serves as the major source of one-carbon groups required for the biosynthesis of purines, thymidylate, methionine, and other important biomolecules. Also exhibits THF-independent aldolase activity toward beta-hydroxyamino acids, producing glycine and aldehydes, via a retro-aldol mechanism.
  Evidence for the pathway: by sequence model
